RNF5: pathway-derived functional interactions
Reactome functional interaction network. Organism: Homo sapiens.

- RNF5 acts on [catalysis, same complex, shared input] RPS27A, UBA52, UBB, UBC.
- RNF5 is acted on by [expression control] IRF3.
- RNF5 is functionally linked, without direction, to [same complex, shared input] CFTR.
- RNF5 is functionally linked, without direction, to [same complex] DERL1, DERL2, ERLEC1, ERLIN1, ERLIN2, OS9, SEL1L, VCP.